Level of organisation: Cellular
Cell type: nephron tubule epithelial cell
Component: process epithelial cell proliferation (GO:0050673), object kidney tubule cell (CL:1000507), action increased
Upstream events: Increase, Cytotoxicity (renal tubular cell); Increase, Cytotoxicity (tubular epithelial cells)
Downstream events: Increase, Hyperplasia (renal tubular cells); Increase, Hyperplasia (tubular epithelial cells)

Name: Increase, Regenerative cell proliferation (tubular epithelial cells)
Key event 710, AOP-Wiki

Part of:
- Alpha2u-microglobulin cytotoxicity leading to renal tubular adenomas and carcinomas (in male rat) (AOP 105, as key event)
- Cytotoxicity leading to renal tubular adenomas and carcinomas (in male rat) (AOP 116, as key event)